Ligand: LIMKi3
Type: synthetic organic

Targets:
1. LIM domain kinase 1 [LIMK1] (inhibitor, inhibition; pIC50 8.1; human; PMID 29574791, 19001433, 20876278, 22496574)
2. LIM domain kinase 2 [LIMK2] (inhibitor, inhibition; pIC50 8.1; human; PMID 29574791, 19001433, 20876278, 22496574)